Candidate Homo sapiens genes, from OCR of the figure and alias matching: CYLD, BCR, MYD88, LTBR, RELB

Caption: Canonical and noncanonical NF-κB pathways. Shown are the two most common NF-κB pathways, including several of the pathway components that are affected by mutations in cancer. Blue font, affected by gain-of-function mutations; red font, affected by loss-of-function mutations; purple font, affected by both gain- and loss-of-function mutations. See text for more details.
Paper: NF-κB and Human Cancer: What Have We Learned over the Past 35 Years?. Thomas D. Gilmore. Biomedicines. 2021 Aug;9(8):889. PMC8389606, F2
Pathway figure: NFKB and Human Cancer: What Have We Learned over the Past 35 Years?
